SUMO-propeptides (cpd28165) in ModelSEED biochemistry

Synonyms: a small ubiquitin-like modifier (SUMO) propeptide

MetaCyc SUMO-propeptides

Consumed in:
- SUMO-propeptides <=> SUMO-peptides (rxn18131, EC 3.4.22.68)
- H2O + SUMO-propeptides <=> SUMO-peptides (rxn46473, EC 3.4.22.68)